Pathway figure: Gastrin inhibits a novel, pathological colon cancer signaling pathway involving EGR1, AE2 and P-ERK
Paper: Gastrin inhibits a novel, pathological colon cancer signaling pathway involving EGR1, AE2 and P-ERK. Ling-Jun Song, et al. J Mol Med (Berl). ;90(6):707-718. PMC4986693, F6
Automatic matches of the figure's words to Homo sapiens gene names (unchecked): CCKBR, EGR1, CCND1

Caption: EGR1 transcriptionally upregulates AE2 expression. AE2 polypeptide interacts with and sequesters P16 in the cancer cell cytoplasm. Cytoplasmic P16 promotes phosphorylation of ERK, which can translocate into the nucleus, and activate cyclin D1 to promote cell proliferation. Gastrin acts through CCKBR at the plasma membrane to decrease EGR1 expression. Blockade of the EGR1/AE2/P16/P-ERK signaling pathway inhibits growth of colon cancer cells.
